laurate 7-monooxygenase
EC 1.14.14.130
Class: Oxidoreductases > Acting on paired donors, with incorporation or reduction of molecular oxygen > With reduced flavin or flavoprotein as one donor, and incorporation of one atom of oxygen into the other donor
Systematic name: dodecanoate,[reduced NADPH---hemoprotein reductase]:oxygen oxidoreductase (7-hydroxylating)
Also called: CYP703A2 (gene name)

## Reaction
* dodecanoate + [reduced NADPH---hemoprotein reductase] + O2 = 7-hydroxydodecanoate + [oxidized NADPH---hemoprotein reductase] + H2O

## Reactions in KEGG
* Dodecanoic acid + [Reduced NADPH---hemoprotein reductase] + Oxygen <=> 7-Hydroxydodecanoate + [Oxidized NADPH---hemoprotein reductase] + H2O (R11054)

## Substrates
* dodecanoate; [reduced NADPH---hemoprotein reductase]; O2

## Products
* 7-hydroxydodecanoate; [oxidized NADPH---hemoprotein reductase]; H2O

## Comment
* A cytochrome P-450 (heme-thiolate) protein found in plants. The enzyme is involved in the synthesis of sporopollenin - a complex polymer found at the outer layer of spores and pollen. It can also act on decanoate (C10), myristate (C14), and palmitate (C16) with lower activity. The enzyme also produces a small amount of products that are hydroxylated at neighboring positions (C-6, C-8 and C-9).

## Orthologs
* laurate 7-monooxygenase (CYP703A2, K20496): Arabidopsis CYP703A2

## History
* EC 1.14.14.130 created 2015 as EC 1.14.13.206, transferred 2018 to EC 1.14.14.130

## References
* Morant M et al. CYP703 is an ancient cytochrome P450 in land plants catalyzing in-chain hydroxylation of lauric acid to provide building blocks for sporopollenin synthesis in pollen. Plant Cell 19:1473-87 (2007) PMID:17496121
